2-Amino-4-oxopentanoic acid
KEGG compound C03341
Also called: 2-Amino-4-oxopentanoate; (2R)-2-Amino-4-oxopentanoate

Properties:
Formula: C5H9NO3
Exact mass: 131.0582
Mol weight: 131.13

Reactions:
D-Alanine + Acetyl-CoA <=> 2-Amino-4-oxopentanoic acid + CoA (R00399, EC 2.3.1.263)
(2R,4S)-2,4-Diaminopentanoate + H2O + NAD+ <=> 2-Amino-4-oxopentanoic acid + Ammonia + NADH + H+ (R04200, EC 1.4.1.12, 1.4.1.26)
(2R,4S)-2,4-Diaminopentanoate + NADP+ + H2O <=> 2-Amino-4-oxopentanoic acid + NADPH + Ammonia + H+ (R04201, EC 1.4.1.12)

Pathways:
D-Amino acid metabolism (map00470)
Metabolic pathways (map01100)

Classification:
Lipids > FA  Fatty acyls > FA01 Fatty Acids and Conjugates > FA0106 Oxo fatty acids

Cross-references:
PubChem: 6184
LIPIDMAPS: LMFA01060171
NIKKAJI: J1.145.297C
